MNXR165310: sucrose-2-isobutyryl-4-isovaleroyltransferase

Reaction: 2-methylpropanoyl-CoA (MNXM1104531) + 4-(3-methylbutanoyl)sucrose (MNXM683063) = 2-isobutanoyl-4-(3-methylbutanoyl)sucrose (MNXM683048) + CoA (MNXM727276)
Mass and charge balanced.
EC numbers: 2.3.1

The same reaction in each source database:
- MetaCyc RXN18C3-43 (sucrose-2-isobutyryl-4-isovaleroyltransferase): 4-(3-methylbutanoyl)sucrose + isobutanoyl-CoA => 2-isobutanoyl-4-(3-methylbutanoyl)sucrose + coenzyme A
